GNPDA1 (Homo sapiens): relations recorded in HumanCyc
Pathway Commons derived these pairs by rule from the database's reactions. Any PMIDs belong to those reactions, and may not test the pair.

GNPDA1 catalyses a step that follows the step catalysed by ADA [PMID 6947796, 12381379]; ADAT1; ADPGK; AICDA [PMID 11727199]; AMPD1; AMPD2 [PMID 7646062, 15646034]; AMPD3; AOC1 [PMID 8144586]; AOC2 [PMID 19588076]; AOC3 [PMID 8920635, 19588076]; ASPDH; ASPG [PMID 28542249]; ASRGL1 [PMID 19839645]; BTD; CDA [PMID 7923172]; CTH [PMID 10212249, 19261609, 23600844]; DAO [PMID 16616139]; DCTD [PMID 7685356]; F13A1 [PMID 21742792]; F13B [PMID 21742792]; FAAH [PMID 9122178, 9822713]; FAAH2 [PMID 17015445]; FBP1 [PMID 8387495]; FBP2 [PMID 9678974]; FTCD [PMID 12815595].
GNPDA1 catalyses a step that follows the step catalysed by GDA [PMID 2372926, 3966794, 10075721, 20023034]; GFPT1 [PMID 1460020, 9438414, 9714720, 10198162, 11842094, 12616532 and 2 more]; GFPT2 [PMID 1460020, 9438414, 9714720, 10198162, 11842094, 12616532 and 2 more]; HAL [PMID 8530107]; HMBS [PMID 6769048]; IL4I1; KYAT1 [PMID 7883047]; KYAT3; LOX; LOXL1; LOXL2; LOXL3; LOXL4; MAOA [PMID 3996536, 4156831, 11134050, 11812236]; MAOB [PMID 3996536, 4156831, 11134050, 16402116]; MPI; NIT2; NTAN1 [PMID 21375249]; NTAQ1 [PMID 19560421]; PADI1 [PMID 12416996]; PADI2 [PMID 12392711]; PADI3 [PMID 11069618]; PADI4 [PMID 10488123]; PADI6 [PMID 12654293, 15087120]; PFKFB1 [PMID 12379646].
GNPDA1 catalyses a step that follows the step catalysed by PFKFB2 [PMID 11069105]; PFKFB3 [PMID 17499765]; PFKFB4 [PMID 8830046]; PNPO [PMID 12824491]; QPCT [PMID 12196024]; RHAG; RHBG; RHCG; SDS [PMID 18342636]; SDSL [PMID 18342636]; TALDO1 [PMID 11283793]; TGM1 [PMID 10196183, 10411887]; TGM2; TGM3; TGM4; TGM5; TGM6; TGM7; TIGAR [PMID 16839880]; TKT [PMID 8419340]; TKTL1; TKTL2; UPB1 [PMID 11508704].
GNPDA1 catalyses a step that precedes the step catalysed by CPS1 [PMID 6249820, 7248316]; GFPT1 [PMID 1460020, 9438414, 9714720, 10198162, 11842094, 12616532 and 2 more]; GFPT2 [PMID 1460020, 9438414, 9714720, 10198162, 11842094, 12616532 and 2 more]; GLUL [PMID 8551033, 9359847, 9438414, 9714720, 12616532, 12965206 and 2 more]; GMPR; GMPR2; MPI [PMID 3080572, 8307007, 9438414, 9525984, 9585601, 9714720 and 5 more]; PFKFB1 [PMID 2837207, 3052289, 7574501, 9438414, 9464277, 9714720 and 5 more]; PFKFB2 [PMID 2837207, 3052289, 7574501, 9438414, 9464277, 9714720 and 5 more]; PFKFB3 [PMID 2837207, 3052289, 7574501, 9438414, 9464277, 9714720 and 5 more]; PFKFB4 [PMID 2837207, 3052289, 7574501, 8830046, 9438414, 9464277 and 5 more]; PFKL [PMID 2960695, 6444721, 6451249, 7825568, 8117307, 9438414 and 4 more]; PFKM [PMID 2960695, 4241008, 6444721, 6451249, 7825568, 8117307 and 4 more]; PFKP [PMID 2960695, 4241008, 6444721, 6451249, 7825568, 8117307 and 4 more].